SynGO synapse annotation of Stxbp5
GO-CAM causal activity model. Organism: Mus musculus.
Rationale: In this study, by studying acetylcholine release in tomosyn-1 deficient mice, Sakisaka et al show that besides the inhibitory role of the VAMP-like domain in the C-terminus of tomosyn, the N-terminal WD40 repeat domain catalyzes oligomerization of SNARE complexes and thus provides an additional level of negative regulation of exocytosis. After verifying the Tom1 KO by Western blot (Fig. 1), the authors measured EPSCs at hippocampal mossy fiber synapses and found enhanced synaptic activity in the Tom1 KO (fig. 1D). Short-term plasticity (PPF) revealed increased release probability in KO (fig. 1E) mice. Moreover, LTP was affected, but only in the first phase (fig. 1F and G). Thus, the authors suggested that tomosyn-1 exhibits an inhibitory role at synapses in vivo. Addition of MBP-tomosyn 1 to brain extracts from KO mice restored the formation of oligomerized SNARE complexes (Fig. 2A). in a dose-dependent manner (fig. 3 A and B). By using an in vtiro assay, Sakisaka et al showed that syntaxin 1 and SNAP25 bind tom1 even if it is lacking the C-terminal VAMP-like domain (VLD, MBP-tomosyn-dVLD) and that the presence of VAMP2 in the mixture decreased the binding of the other two SNARE proteins to tom1 and induced the formation of SNARE complex oligomers (fig. 4 C and D). To support these observations, the authors demonstrated that tomosyn1-dVLD enhanced stronger than full lenght tomosyn1 the formation of SNARE compelx oligomers in a dose-dependent manner (Fig. 5 B and C). In fig. 7 A-C, the authors showed that the WD40 domain containing C-terminal part of tomosyn 1 is resposnible for the oligomerization of SNARE complexes.Microinjection of the mentioned expressed protein fragments in cultured SCG neurons induced reduction of EPSCs, suggesting that the SNARE complex oligomerization inhibits NT release.. Experimental description: Electrophysiology Male mutant mice and their littermates (6-12 wk old) were used.
Gene products: Stxbp5

Annotated activities:
1. activity of Stxbp5 [cell fractionation, cell-based assay, cell-free assay, electrophysiology assay, immunodetection assay, knockout, qualitative western immunoblotting: PMID 18936251]
   part of: regulation of synaptic vesicle priming (occurs in superior cervical ganglion) [PMID 18936251]

2. activity of Stxbp5 [cell fractionation, cell-based assay, cell-free assay, electrophysiology assay, immunodetection assay, knockout, qualitative western immunoblotting: PMID 18936251]
   part of: regulation of synaptic vesicle priming (occurs in hippocampal formation) [PMID 18936251]

3. activity of Stxbp5 [cell fractionation, cell-based assay, cell-free assay, electrophysiology assay, immunodetection assay, knockout, qualitative western immunoblotting: PMID 18936251]
   part of: regulation of synaptic vesicle priming (occurs in hippocampal mossy fiber to CA3 synapse) [PMID 18936251]